Acetaminophen (part 3 of 8)
Homo sapiens, Comparative Toxicogenomics Database, MeSH D000082

- SAMD4B, SAMD9L, SAMHD1, SAP30L, SATB1, SC5D, SCML4, SCRN1, SDR16C5, SEMA3A, SEPSECS, SERHL, SERPINB12, SFI1, SFRP4, SGCD, SGTB, SHROOM4, SIT1, SLAIN1, SLAMF1, SLAMF7, SLC16A7, SLC18A2, SLC25A18, SLC25A41, SLC30A2, SLC35E4, SLC5A7, SLC6A20, SLC9B1, SLFN13, SLITRK1, SMN2, SOX15, SOX2, SP100, SP140L, SPAG8, SPON2, SPRY2, SRSF11, ST3GAL5, STAG3L1, STAP1, STAT4, SUSD4, SYDE2, SYNE1, TAC1, TACR3, TAGAP, TAS2R8, TBR1, TCL1A, TEX35, THAP6, TKTL1, TLE5, TLL2, TMC8, TMEM140, TMEM150C, TMEM168, TMEM25, TMEM37, TMEM67, TMEM98, TIPE2, TNFRSF11A, TNFRSF1B, TNPO2, TOX, TP53RK, TRAF3IP3, TRAF5, TRAM1L1, TRIL, TRIM38, TRIM46, TRMT61B, TSPAN32, TTC21B, TTC23, TUBB1, TUG1, TXK, TXNL4B, UBB, UBOX5, UBQLN2, UBXN4, UGT8, UPK1A-AS1, USF1, USP17L2, USP45, USP53, UST, UTY, VAV2, VPS13C, VSNL1, WDFY2, WDR17, WDR33, WDR5B, WIPF1, WNK2, WNT8A, XKR3, ZAP70, ZBTB10, ZBTB20, ZFP36L2, ZFP37, ZFP42, ZFP90, ZMAT1, ZNF140, ZNF160, ZNF175, ZNF224, ZNF232, ZNF239, ZNF286A, ZNF35, ZNF490, ZNF502, ZNF512, ZNF563, ZNF568, ZNF571, ZNF573, ZNF582, ZNF616, ZNF626, ZNF99, ZNHIT6 (PMID 26690555)
- ABAT, ABCB10, ACAD8, ACADVL, ACO2, ACOT13, ACOT7, ACSF2, AFG3L2, AGK, AKR7A2, ARAF, ARL2BP, ATP5MG, ATP6V1E1, ATPAF2, AZIN2, BAD, BCL2L13, BCLAF3, BIK, BPHL, BRD8, CCDC90B, CLU, CLYBL, COQ10A, COQ2, COQ5, COX15, COX6B1, COX6C, COX7A2, COX7A2L, COX7B, CPOX, CTSA, CTSB, CYBA, CYCS, CYP1A1, DHTKD1, DIABLO, DNA2, DNM1L, DPYSL2, ETFDH, FECH, FRMD6, GCAT, GCDH, GPX4, GSTK1, GSTZ1, HAGH, HEBP1, HIBADH, HINT2, HK1, HMBS, HSPA1A, HSPA1B, HTRA2, IDH2, IDH3A, IMMT, ISCA2, KIFBP, L2HGDH, LACTB, LDHD, LIMK2, ME2, MIPEP, MRPL10, MRPL40, MRPS10, MRPS11, MRPS21, MRPS33, MTARC2, MTFMT, MTIF3, MTOR, MTX2, NDFIP2, NDUFA2, NDUFA7, NDUFAF1, NDUFB1, NDUFB2, NDUFB3, NDUFB5, NELFE, NMNAT3, NOA1, OGDH, OGDHL, OGG1, OXA1L, PACS2, PANK2, PARK7, PARS2, PCLAF, PDP1, PERP, PPL, PPM1K, PPP3CB, PRDX1, PRKACA, PRKCA, PSAP, PSEN1, RAB32, REEP1, RHOT1, RIPK1, RMDN3, RSAD1, RTN4IP1, SH3GLB1, SIRT4, SIRT7, SLC25A1, SLC25A11, SLC25A14, SLC25A19, SLC25A22, SLC25A23, SLC25A28, SLC25A29, SLC25A39, SLC25A4, SLC25A40, SLC25A44, SLC25A45, SLC25A5, SLC25A51, SLC35B3, SLC9A6, SOD1, SPG7, SUOX, SURF1, TAFAZZIN, TAOK3, TFRC, TGM2 (PMID 25704631)
- TIMMDC1, TMEM143, TMEM256, TMEM8B, TMX4, TOMM34, TPP1, TST, TXN2, TXNDC12, UCP2, UROS, XPNPEP3 (PMID 25704631)
- MIR107, MIR1246, MIR125B1, MIR125B2, MIR1285-1, MIR1291, MIR1303, MIR1307, MIR130A, MIR1468, MIR148A, MIR151B, MIR152, MIR188, MIR210, MIR221, MIR23A, MIR27B, MIR30A, MIR320A, MIR335, MIR33B, MIR34A, MIR3591, MIR361, MIR362, MIR378C, MIR4448, MIR4492, MIR4507, MIR452, MIR455, MIR499A, MIR505, MIR5588, MIR589, MIR592, MIR627, MIR651, MIR660, MIR6815, MIR7704, MIRLET7B, MIRLET7C, MIRLET7G, MIRLET7I (PMID 28545106)
- MIR100, MIR103A2, MIR1203, MIR1207, MIR1247, MIR126, MIR1286, MIR1290, MIR138-1, MIR1587, MIR1909, MIR1910, MIR193A, MIR193B, MIR21, MIR22, MIR23B, MIR2467, MIR28, MIR29C, MIR3191, MIR345, MIR3646, MIR372, MIR378A, MIR378B, MIR378E, MIR378G, MIR378H, MIR378I, MIR412, MIR4258, MIR4267, MIR4302, MIR4516, MIR4524A, MIR483, MIR497, MIR605, MIR631, MIR885, MIR99A (PMID 25092309)
- COX17, GSR, IL18BP, MRPL30, MRPL50, MRPL55, MRPS14, MRPS31, MRPS9, NARS2, NDUFA12, NDUFAF2, SCO2, SOD2, TNFAIP6, TNFSF14, TUFM, TXN, UQCRH (PMID 31059760)
- ANAPC1, ANAPC4, ANAPC7, CDC16, CDC23, CDK2, CDK4, CDK6, CXCL14, FZR1, H2AZ2, MAPK1, NFKB1, RPS6KA3, UBC, UBE2E1 (PMID 38614205)
- ACIN1, ACSL3, ARL6IP1, EIF1, IGFBP1, MT1B, MT1G, MT1H, OAT, RRS1, SMOX (PMID 11793227)
- AK9, CYP3A4, CYP3A5, EFR3B, MGAT4A, NEAT1, OSBPL8, SLC4A7, TNPO1 (PMID 26497421)
- BAK1, CD44, FASLG, FLT1, IL6ST, MED1, NCF1, TNFSF12 (PMID 27761495)
- CDK7, CHEK1, ERCC1, PARP1, RAD1, RAD51B, SUMO1 (PMID 33971260)
- ADH1A, APP, HPR, ME1, MUC1 (PMID 30008028)
- AHR, CYP1A2, SULT2A1, UGT1A1, UGT1A6 (PMID 33811995)
- ABCC1, ABCC4 (PMID 17627974)
- CAT, GPX1 (PMID 31077331)
- FABP1, INHBE (PMID 17175557)
- IL11RA, MAPK8 (PMID 20732408)
- IL1B, TNF (PMID 26801986)
- MIR122, MIR192 (PMID 22045675)
- MIR155, MIR382 (PMID 32112222)
- MIR19A, MIR374A (PMID 22285215)
- BNIP3 (PMID 25596134)
- CES1 (PMID 21163907)
- CYP7A1 (PMID 36150480)
- HSD17B1 (PMID 33098425)
- ID1 (PMID 15120964)
- KEAP1 (PMID 25881548)
- MIR151A (PMID 26489516)
- MYC (PMID 11896290)
- NFE2L2 (PMID 26739624)
- PHYH (PMID 15342952)
- PLOD2 (PMID 15997088)
- PTGS2 (PMID 17175104)
- SOCS3 (PMID 39032760)
- TET1 (PMID 29665328)

Acetaminophen affects the expression of mRNA:
- ABCC5, AKAP13, ANGPTL4, AP1S2, ASNS, ATP1B1, BICD1, BTG1, CALM1, CAMK4, CBLB, CCDC88A, CCN2, CD44, CDKN1C, CDKN2B, CDKN3, COTL1, CYP1B1, CYRIA, DACH1, DCBLD2, DEPDC1, ENDOD1, EZH2, EZR, FGFR1OP2, FGFR2, FMNL2, FNBP1, FUCA1, GAS2L3, GLIPR2, GLS, GMNN, H2AJ, H2AX, IMPDH2, ITM2A, KATNBL1, KCTD12, KLF5, KLHL24, LGMN, LIFR, LOXL2, MAFB, MANBA, MLLT3, NCAM1, NDST2, NFKBIE, NIN, NINJ1, OGA, OSBPL8, PCNA, PDE4DIP, PDLIM5, PFKFB3, PHKA1, PLAGL1, PLAUR, PPDPF, PRKACB, RAP2B, RASSF3, ROBO1, RPS6KA1, RTN1, S1PR3, SAT1, SEMA6A, SESN3, SLC12A2, SLC45A4, SLC4A7, SLC7A11, SLC7A8, SLC8A1, SLIT2, STAMBPL1, STK39, STMN3, SYT1, TGFBI, TIAM1, TLE4, TNFRSF21, TSC22D3, VAMP1, WSB1 (PMID 25458485)
- ACSL3, ALDH5A1, ARG2, ASAH2B, ATP5MC1, BCL2L2, CAT, CDK7, COQ10B, CYP24A1, DARS2, DUT, ETHE1, FANCG, FUNDC2, GARS1, HSDL2, MGST1, MPC1, MRPL24, MRPL27, MTCH2, MTHFD1, MTHFD2, NDUFB6, NDUFS5, PCK2, PMPCA, RAI14, SIVA1, SLC25A10, SLC25A12, SLC27A2, SLIRP, SNHG29, SOD2, THG1L, TIMM8A, TNFRSF19, TXNIP, UNG, UQCRQ (PMID 25704631)
- ANG, FBXO30, GPCPD1, HNRNPD, KMT5B, LRRFIP1, PAFAH1B1, SAP30L, SLC7A2, SORL1, SRSF7, TENT5A, TMEM45A, TTC4, XRN1, ZNF746 (PMID 21420995)
- IL18RAP, IL1B, LTA, LTB, NDUFA8, TNFAIP1 (PMID 31059760)
- EPHA6, GPR83, MACROD2, SAGE1, SCG5 (PMID 26690555)
- MIR126, MIR29C, MIR34A, MIR505, MIR802 (PMID 22285215)
- BCL2L1, CDKN1A, FOS, MCL1 (PMID 11896290)
- BAX, E2F7, JUN (PMID 20732408)
- MIR130B, MIR574 (PMID 28545106)
- HLA-DMA (PMID 25811541)
- MIR122 (PMID 25092309)
- TF (PMID 21163907)

Acetaminophen results in increased expression of protein:
- CASP3, CTSB, CTTN, DPP4, DPYSL2, EIF3F, G6PD, HNRNPAB, KRT8, KRT86, LTA4H, MCM7, NUCLEOLIN, PLIN2, PLIN3, PPP2CA, RBBP4, RNF2, RNF20, SEPTIN14, SERPINA1, TXNRD1 (PMID 22230336)
- ABCC4, ABCC5, ABCG2, PCNA (PMID 17627974)
- ABCB11, ABCC2, YY1 (PMID 39368342)
- CXCL8, THBD, VWF (PMID 12654133)
- B2M, GUSB (PMID 17642144)
- BECN1, IL6 (PMID 33887374)
- CDKN1A, CXCL14 (PMID 38614205)
- GCLM, NFE2L2 (PMID 37792503)
- ABCB1 (PMID 16930294)
- BAX (PMID 33959992)
- CYP2E1 (PMID 23728527)
- FAS (PMID 12828076)
- GADD45A (PMID 27720869)
- GPT (PMID 22045675)
- H2AX (PMID 33971260)
- INHBA (PMID 12560755)
- KRT18 (PMID 38521541)
- NQO1 (PMID 16610002)
- REN (PMID 455818)
- SIRT1 (PMID 31077331)
- SOCS3 (PMID 39032760)
- TAC1 (PMID 16449370)

Acetaminophen results in decreased expression of protein:
- ACTG1, AFP, AMIGO2, ANXA7, CAP2, CORO1B, CTTN, HNRNPAB, HNRNPC, KIF6, KRT1, KRT8, KRT86, POTEE, S100P, SPTAN1, STRAP, TUBA1C, VSNL1 (PMID 22230336)
- CYP2E1, CYP3A4, HNF1A, HNF4A, NR1I2, SULT1A1, SULT2A1, UGT2B15 (PMID 29067470)
- HMOX1, NQO1, SQSTM1 (PMID 29136249)
- ALB (PMID 24685772)
- CYP19A1 (PMID 33098425)
- GC (PMID 11510020)
- GCLC (PMID 37792503)
- GSTA1 (PMID 33959992)
- NR1H4 (PMID 39368342)
- POMC (PMID 16449370)
- SOD1 (PMID 23728527)

Acetaminophen results in decreased activity of protein:
- SLC22A11, SLC22A6, SLC22A7, SLC22A9 (PMID 12388633)
- ABCB11, ABCC3, SLCO1B3 (PMID 39023798)
- CASP3, CASP7 (PMID 24912781)
- CAT, GSR (PMID 28984147)
- GPX3, SOD1 (PMID 33959992)
- PTGS1, PTGS2 (PMID 11113024)
- LDHA (PMID 38042273)
- PEPD (PMID 16991207)
- UGT1A1 (PMID 15593333)
- UGT1A6 (PMID 32421801)

Acetaminophen results in increased expression of:
- MIR107, MIR122, MIR130A, MIR148A, MIR192, MIR22, MIR27B, MIR30A (PMID 25359176)
- HMOX1, NFE2L2, NQO1 (PMID 24631341)

Acetaminophen results in increased activity of protein:
- GOT1, GPT (PMID 33959992)
- ABCB1 (PMID 16930294)
- ABCC1 (PMID 23728527)
- NQO1 (PMID 16610002)
- REN (PMID 1825077)

Acetaminophen results in increased phosphorylation of protein:
- MAPK1, MAPK3, RAF1 (PMID 27720869)
- JUN, MAPK8 (PMID 33959992)
- ATM (PMID 33971260)

Acetaminophen results in increased secretion of protein:
- BMP6 (PMID 39827450)
- CXCL8 (PMID 31059760)
- IL33 (PMID 33887374)
- SOD1 (PMID 24038040)

Acetaminophen results in increased activity of:
- CASP3, CASP8, CASP9 (PMID 12005112)

Acetaminophen results in increased cleavage of protein:
- CASP3 (PMID 20465405)
- PARP1 (PMID 14725611)

Acetaminophen results in decreased phosphorylation of protein:
- JAK1 (PMID 39032760)
- MTOR (PMID 33887374)

Acetaminophen affects the activity of protein:
- AR (PMID 29777833)

Acetaminophen affects the localization of protein:
- CTNNB1 (PMID 30567741)

Acetaminophen metabolite binds to protein:
- GSTP1 (PMID 21639118)

Acetaminophen results in decreased secretion of protein:
- LCN2 (PMID 27888128)

Acetaminophen results in increased degradation of:
- LMNB1 (PMID 12005112)

Acetaminophen results in increased secretion of mRNA:
- MIR122 (PMID 32112222)

Acetaminophen results in decreased expression of:
- MIR19B1 (PMID 31077331)

Acetaminophen results in increased cleavage of:
- PARP1 (PMID 12005112)

Acetaminophen analog results in decreased activity of protein:
- PTGS1 (PMID 16141368)

Acetaminophen results in decreased activity of protein alternative form:
- PTGS1 (PMID 15263079)

Acetaminophen analog results in increased secretion of protein:
- SOD1 (PMID 28919358)

Acetaminophen affects the expression of protein:
- THPO (PMID 12601353)

Acetaminophen binds to protein:
- YY1 (PMID 39368342)

Interactions in context:
- [Acetaminophen co-treated with Lipopolysaccharides] results in decreased expression of AARS2 mRNA (PMID 31059760)
- ABCB1 protein affects the susceptibility to Acetaminophen (PMID 16930294)
- ABCB1 protein results in increased transport of Acetaminophen (PMID 16930294)
- Acetaminophen promotes the reaction [ABCB1 protein results in decreased uptake of Doxorubicin] (PMID 17526808)
- Verapamil inhibits the reaction [Acetaminophen results in increased activity of ABCB1 protein] (PMID 16930294, 17526808)
- [Glycochenodeoxycholic Acid co-treated with Deoxycholic Acid co-treated with Chenodeoxycholic Acid co-treated with Glycodeoxycholic Acid co-treated with Glycocholic Acid co-treated with Acetaminophen] results in decreased expression of ABCB11 mRNA (PMID 33819548)
- [Glycochenodeoxycholic Acid co-treated with Deoxycholic Acid co-treated with Chenodeoxycholic Acid co-treated with Glycodeoxycholic Acid co-treated with Glycocholic Acid co-treated with Acetaminophen] results in decreased expression of ABCB4 mRNA (PMID 33819548)
- [Adenosine Triphosphate affects the activity of ABCC1 protein] which results in increased transport of Acetaminophen metabolite (PMID 32472168)
- [Glycochenodeoxycholic Acid co-treated with Deoxycholic Acid co-treated with Chenodeoxycholic Acid co-treated with Glycodeoxycholic Acid co-treated with Glycocholic Acid co-treated with Acetaminophen] results in increased expression of ABCC1 mRNA (PMID 33819548)
- [Adenosine Triphosphate affects the activity of ABCC2 protein] which results in increased transport of Acetaminophen metabolite (PMID 32472168)
- [Curcumin co-treated with Acetaminophen] results in increased expression of ABCC2 mRNA (PMID 35243748)
- [Curcumin co-treated with Acetaminophen] results in increased expression of ABCC2 protein (PMID 35243748)
- [Glycochenodeoxycholic Acid co-treated with Deoxycholic Acid co-treated with Chenodeoxycholic Acid co-treated with Glycodeoxycholic Acid co-treated with Glycocholic Acid co-treated with Acetaminophen] results in decreased expression of ABCC2 mRNA (PMID 33819548)
- [tanshinone co-treated with Acetaminophen] results in increased expression of ABCC2 mRNA (PMID 35243748)
- [tanshinone co-treated with Acetaminophen] results in increased expression of ABCC2 protein (PMID 35243748)
- [Glycochenodeoxycholic Acid co-treated with Deoxycholic Acid co-treated with Chenodeoxycholic Acid co-treated with Glycodeoxycholic Acid co-treated with Glycocholic Acid co-treated with Acetaminophen] results in decreased expression of ABCC3 mRNA (PMID 33819548)
- [Adenosine Triphosphate affects the activity of ABCC4 protein] which results in increased transport of Acetaminophen metabolite (PMID 32472168)
- [Curcumin co-treated with Acetaminophen] results in increased expression of ABCC4 mRNA (PMID 35243748)
- [Curcumin co-treated with Acetaminophen] results in increased expression of ABCC4 protein (PMID 35243748)
- [Glycochenodeoxycholic Acid co-treated with Deoxycholic Acid co-treated with Chenodeoxycholic Acid co-treated with Glycodeoxycholic Acid co-treated with Glycocholic Acid co-treated with Acetaminophen] results in increased expression of ABCC4 mRNA (PMID 33819548)
- [tanshinone co-treated with Acetaminophen] results in increased expression of ABCC4 mRNA (PMID 35243748)
- [tanshinone co-treated with Acetaminophen] results in increased expression of ABCC4 protein (PMID 35243748)
- Acetaminophen results in decreased expression of and results in decreased activity of ABCG2 protein (PMID 24631341)
- [Glycochenodeoxycholic Acid co-treated with Deoxycholic Acid co-treated with Chenodeoxycholic Acid co-treated with Glycodeoxycholic Acid co-treated with Glycocholic Acid co-treated with Acetaminophen] results in decreased expression of ABCG5 mRNA (PMID 33819548)
- [Glycochenodeoxycholic Acid co-treated with Deoxycholic Acid co-treated with Chenodeoxycholic Acid co-treated with Glycodeoxycholic Acid co-treated with Glycocholic Acid co-treated with Acetaminophen] results in decreased expression of ABCG8 mRNA (PMID 33819548)
- ACOT7 gene polymorphism affects the susceptibility to Acetaminophen (PMID 26104854)
- ACOX3 gene polymorphism affects the susceptibility to Acetaminophen (PMID 26104854)
- [Glycochenodeoxycholic Acid co-treated with Deoxycholic Acid co-treated with Chenodeoxycholic Acid co-treated with Glycodeoxycholic Acid co-treated with Glycocholic Acid co-treated with Acetaminophen] results in decreased expression of ACSL1 mRNA (PMID 33819548)
- [Acetaminophen co-treated with Glycochenodeoxycholic Acid co-treated with Deoxycholic Acid co-treated with Chenodeoxycholic Acid co-treated with Glycodeoxycholic Acid co-treated with Glycocholic Acid] results in decreased expression of ACSM2A mRNA (PMID 34589561)
- ACVR2A gene polymorphism affects the susceptibility to Acetaminophen (PMID 26104854)
- [Acetaminophen co-treated with Glycochenodeoxycholic Acid co-treated with Deoxycholic Acid co-treated with Chenodeoxycholic Acid co-treated with Glycodeoxycholic Acid co-treated with Glycocholic Acid] results in decreased expression of ADH1A mRNA (PMID 34589561)
- [Acetaminophen co-treated with Glycochenodeoxycholic Acid co-treated with Deoxycholic Acid co-treated with Chenodeoxycholic Acid co-treated with Glycodeoxycholic Acid co-treated with Glycocholic Acid] results in decreased expression of ADH1B mRNA (PMID 34589561)
- [Glycochenodeoxycholic Acid co-treated with Deoxycholic Acid co-treated with Chenodeoxycholic Acid co-treated with Glycodeoxycholic Acid co-treated with Glycocholic Acid co-treated with Acetaminophen] results in decreased expression of ADH1C mRNA (PMID 33819548)
- [Acetaminophen co-treated with Glycochenodeoxycholic Acid co-treated with Deoxycholic Acid co-treated with Chenodeoxycholic Acid co-treated with Glycodeoxycholic Acid co-treated with Glycocholic Acid] results in decreased expression of ADH4 mRNA (PMID 34589561)
- [Glycochenodeoxycholic Acid co-treated with Deoxycholic Acid co-treated with Chenodeoxycholic Acid co-treated with Glycodeoxycholic Acid co-treated with Glycocholic Acid co-treated with Acetaminophen] results in decreased expression of ADH4 mRNA (PMID 33819548)
- [Glycochenodeoxycholic Acid co-treated with Deoxycholic Acid co-treated with Chenodeoxycholic Acid co-treated with Glycodeoxycholic Acid co-treated with Glycocholic Acid co-treated with Acetaminophen] results in decreased expression of ADH6 mRNA (PMID 33819548)
- ADIPOR1 gene polymorphism affects the susceptibility to Acetaminophen (PMID 26104854)
- [Acetaminophen co-treated with Glycochenodeoxycholic Acid co-treated with Deoxycholic Acid co-treated with Chenodeoxycholic Acid co-treated with Glycodeoxycholic Acid co-treated with Glycocholic Acid] results in decreased expression of AFM mRNA (PMID 34589561)
- Acetaminophen promotes the reaction [MIR122 mRNA binds to AGO2 protein] (PMID 26489516)
- Acetaminophen promotes the reaction [MIR885 mRNA binds to AGO2 protein] (PMID 26489516)
- Oxygen deficiency promotes the reaction [Acetaminophen results in increased expression of AHR mRNA] (PMID 33811995)
- AHSA1 gene polymorphism affects the susceptibility to Acetaminophen (PMID 26104854)
- [Acetaminophen co-treated with Glycochenodeoxycholic Acid co-treated with Deoxycholic Acid co-treated with Chenodeoxycholic Acid co-treated with Glycodeoxycholic Acid co-treated with Glycocholic Acid] results in decreased expression of AHSG mRNA (PMID 34589561)
- AIMP2 gene polymorphism affects the susceptibility to Acetaminophen (PMID 26104854)
- [Glycochenodeoxycholic Acid co-treated with Deoxycholic Acid co-treated with Chenodeoxycholic Acid co-treated with Glycodeoxycholic Acid co-treated with Glycocholic Acid co-treated with Acetaminophen] results in decreased expression of AKR1C4 mRNA (PMID 33819548)
- [Glycochenodeoxycholic Acid co-treated with Deoxycholic Acid co-treated with Chenodeoxycholic Acid co-treated with Glycodeoxycholic Acid co-treated with Glycocholic Acid co-treated with Acetaminophen] results in decreased expression of AKR1D1 mRNA (PMID 33819548)
- [Glycochenodeoxycholic Acid co-treated with Deoxycholic Acid co-treated with Chenodeoxycholic Acid co-treated with Glycodeoxycholic Acid co-treated with Glycocholic Acid co-treated with Acetaminophen] results in decreased expression of AKR7A3 mRNA (PMID 33819548)
- ALB protein inhibits the reaction [Acetaminophen results in increased abundance of Aldosterone] (PMID 1825077)
- ALB protein inhibits the reaction [Acetaminophen results in increased activity of REN protein] (PMID 1825077)
- [Glycochenodeoxycholic Acid co-treated with Deoxycholic Acid co-treated with Chenodeoxycholic Acid co-treated with Glycodeoxycholic Acid co-treated with Glycocholic Acid co-treated with Acetaminophen] results in decreased expression of ALB mRNA (PMID 33819548)
- [Acetaminophen co-treated with Glycochenodeoxycholic Acid co-treated with Deoxycholic Acid co-treated with Chenodeoxycholic Acid co-treated with Glycodeoxycholic Acid co-treated with Glycocholic Acid] results in decreased expression of ALDOB mRNA (PMID 34589561)
- [Glycochenodeoxycholic Acid co-treated with Deoxycholic Acid co-treated with Chenodeoxycholic Acid co-treated with Glycodeoxycholic Acid co-treated with Glycocholic Acid co-treated with Acetaminophen] results in decreased expression of ALPP mRNA (PMID 33819548)
- ALYREF gene polymorphism affects the susceptibility to Acetaminophen (PMID 26104854)
- ANKRD28 gene polymorphism affects the susceptibility to Acetaminophen (PMID 26104854)
- [Glycochenodeoxycholic Acid co-treated with Deoxycholic Acid co-treated with Chenodeoxycholic Acid co-treated with Glycodeoxycholic Acid co-treated with Glycocholic Acid co-treated with Acetaminophen] results in decreased expression of APOA1 mRNA (PMID 33819548)
- [Acetaminophen co-treated with Glycochenodeoxycholic Acid co-treated with Deoxycholic Acid co-treated with Chenodeoxycholic Acid co-treated with Glycodeoxycholic Acid co-treated with Glycocholic Acid] results in decreased expression of ARG1 mRNA (PMID 34589561)
- [Acetaminophen co-treated with Glycochenodeoxycholic Acid co-treated with Deoxycholic Acid co-treated with Chenodeoxycholic Acid co-treated with Glycodeoxycholic Acid co-treated with Glycocholic Acid] results in increased expression of ARG2 mRNA (PMID 34589561)
- [Acetaminophen co-treated with Glycochenodeoxycholic Acid co-treated with Deoxycholic Acid co-treated with Chenodeoxycholic Acid co-treated with Glycodeoxycholic Acid co-treated with Glycocholic Acid] results in increased expression of ARL4C mRNA (PMID 34589561)
- ARPC4 gene polymorphism affects the susceptibility to Acetaminophen (PMID 26104854)
- [Acetaminophen co-treated with Glycochenodeoxycholic Acid co-treated with Deoxycholic Acid co-treated with Chenodeoxycholic Acid co-treated with Glycodeoxycholic Acid co-treated with Glycocholic Acid] results in increased expression of ASNS mRNA (PMID 34589561)
- [Acetaminophen co-treated with Glycochenodeoxycholic Acid co-treated with Deoxycholic Acid co-treated with Chenodeoxycholic Acid co-treated with Glycodeoxycholic Acid co-treated with Glycocholic Acid] results in increased expression of ATF3 mRNA (PMID 34589561)
- 2-(2,6-dimethylmorpholin-4-yl)-N-(5-(6-morpholin-4-yl-4-oxo-4H-pyran-2-yl)-9H-thioxanthen-2-yl)acetamide inhibits the reaction [Acetaminophen results in increased phosphorylation of ATM protein] (PMID 33971260)
- Caffeine inhibits the reaction [Acetaminophen results in increased phosphorylation of ATM protein] (PMID 33971260)
- [Acetaminophen co-treated with Lipopolysaccharides] results in decreased expression of ATP5F1B mRNA (PMID 31059760)
- [Acetaminophen co-treated with Lipopolysaccharides] results in decreased expression of ATP5F1C mRNA (PMID 31059760)
- [Acetaminophen co-treated with Lipopolysaccharides] results in decreased expression of ATP5F1D mRNA (PMID 31059760)
- ATP5F1D gene polymorphism affects the susceptibility to Acetaminophen (PMID 26104854)
- [Acetaminophen co-treated with Lipopolysaccharides] results in decreased expression of ATP5F1E mRNA (PMID 31059760)
- [Acetaminophen co-treated with Lipopolysaccharides] results in decreased expression of ATP5IF1 mRNA (PMID 31059760)
- [Acetaminophen co-treated with Lipopolysaccharides] results in decreased expression of ATP5MC1 mRNA (PMID 31059760)
- [Acetaminophen co-treated with Lipopolysaccharides] results in decreased expression of ATP5MC2 mRNA (PMID 31059760)
- [Acetaminophen co-treated with Lipopolysaccharides] results in decreased expression of ATP5MC3 mRNA (PMID 31059760)
- [Acetaminophen co-treated with Lipopolysaccharides] results in decreased expression of ATP5MF mRNA (PMID 31059760)
- [Acetaminophen co-treated with Lipopolysaccharides] results in decreased expression of ATP5MG mRNA (PMID 31059760)
- [Acetaminophen co-treated with Lipopolysaccharides] results in decreased expression of ATP5PB mRNA (PMID 31059760)
- [Acetaminophen co-treated with Lipopolysaccharides] results in decreased expression of ATP5PF mRNA (PMID 31059760)
- [Acetaminophen co-treated with Lipopolysaccharides] results in decreased expression of ATP5S mRNA (PMID 31059760)
- [Acetaminophen co-treated with Lipopolysaccharides] results in decreased expression of ATP6 mRNA (PMID 31059760)
- ATP6V0E2 gene polymorphism affects the susceptibility to Acetaminophen (PMID 26104854)
- [Acetaminophen co-treated with Glycochenodeoxycholic Acid co-treated with Deoxycholic Acid co-treated with Chenodeoxycholic Acid co-treated with Glycodeoxycholic Acid co-treated with Glycocholic Acid] results in increased expression of ATP8A1 mRNA (PMID 34589561)
- [Glycochenodeoxycholic Acid co-treated with Deoxycholic Acid co-treated with Chenodeoxycholic Acid co-treated with Glycodeoxycholic Acid co-treated with Glycocholic Acid co-treated with Acetaminophen] results in decreased expression of ATP8B1 mRNA (PMID 33819548)
- [Glycochenodeoxycholic Acid co-treated with Deoxycholic Acid co-treated with Chenodeoxycholic Acid co-treated with Glycodeoxycholic Acid co-treated with Glycocholic Acid co-treated with Acetaminophen] results in decreased expression of BAAT mRNA (PMID 33819548)
- Acetylcysteine inhibits the reaction [Acetaminophen results in increased expression of BAX mRNA] (PMID 33971260)
- N-acetylsphingosine promotes the reaction [Acetaminophen results in increased expression of BAX protein] (PMID 33959992)
- oltipraz inhibits the reaction [Acetaminophen results in increased expression of BAX protein] (PMID 33959992)
- pyrazolanthrone inhibits the reaction [Acetaminophen results in increased expression of BAX protein] (PMID 33959992)
- BCS1L gene polymorphism affects the susceptibility to Acetaminophen (PMID 26104854)
- Acetaminophen results in increased expression of and results in increased secretion of BMP6 protein (PMID 39827450)
- [Dietary Carbohydrates co-treated with Acetaminophen] results in decreased expression of BNIP3 mRNA (PMID 17093179)
- C1ORF122 gene polymorphism affects the susceptibility to Acetaminophen (PMID 26104854)
- [Glycochenodeoxycholic Acid co-treated with Deoxycholic Acid co-treated with Chenodeoxycholic Acid co-treated with Glycodeoxycholic Acid co-treated with Glycocholic Acid co-treated with Acetaminophen] results in decreased expression of CACNA2D1 mRNA (PMID 33819548)
- CANT1 gene polymorphism affects the susceptibility to Acetaminophen (PMID 26104854)
- CAPN11 gene polymorphism affects the susceptibility to Acetaminophen (PMID 26104854)
- [Acetaminophen co-treated with Lipopolysaccharides] results in decreased expression of CARS2 mRNA (PMID 31059760)
- [Acetaminophen co-treated with [ferric nitrate results in increased abundance of Iron]] results in increased cleavage of CASP3 protein (PMID 31678598)
- Acetaminophen promotes the reaction [Staurosporine results in increased activity of CASP3 protein] (PMID 17245372)
- Acetaminophen results in increased cleavage of and results in increased activity of CASP3 protein (PMID 14725611)
- CASP3 protein results in increased susceptibility to Acetaminophen (PMID 14725611)
- N-acetylsphingosine promotes the reaction [Acetaminophen results in increased expression of CASP3 protein] (PMID 33959992)
- oltipraz inhibits the reaction [Acetaminophen results in increased expression of CASP3 protein] (PMID 33959992)
- pyrazolanthrone inhibits the reaction [Acetaminophen results in increased expression of CASP3 protein] (PMID 33959992)
- Rifampin inhibits the reaction [[Acetaminophen co-treated with [ferric nitrate results in increased abundance of Iron]] results in increased cleavage of CASP3 protein] (PMID 31678598)
- [Acetaminophen co-treated with Lipopolysaccharides] results in decreased expression of CAT mRNA (PMID 31059760)
- celastrol inhibits the reaction [Acetaminophen results in decreased activity of CAT protein] (PMID 28984147)
- [Glycochenodeoxycholic Acid co-treated with Deoxycholic Acid co-treated with Chenodeoxycholic Acid co-treated with Glycodeoxycholic Acid co-treated with Glycocholic Acid co-treated with Acetaminophen] results in decreased expression of CAT mRNA (PMID 33819548)
- SIRT1 affects the reaction [Acetaminophen results in increased expression of CAT mRNA] (PMID 31077331)
- [Acetaminophen co-treated with Glycochenodeoxycholic Acid co-treated with Deoxycholic Acid co-treated with Chenodeoxycholic Acid co-treated with Glycodeoxycholic Acid co-treated with Glycocholic Acid] results in increased expression of CCDC85B mRNA (PMID 34589561)
- CCND1 gene polymorphism affects the susceptibility to Acetaminophen (PMID 26104854)
- [Dietary Carbohydrates co-treated with Acetaminophen] results in increased expression of CD14 mRNA (PMID 17093179)
- [Dietary Carbohydrates co-treated with Acetaminophen] results in decreased expression of CD2 mRNA (PMID 17093179)
- [Acetaminophen co-treated with Lipopolysaccharides] results in increased expression of CD40 mRNA (PMID 31059760)
- CD44 gene polymorphism results in increased susceptibility to Acetaminophen (PMID 19416960)
